Organism: Homo sapiens

Complexes listed under this subunit:
- [this subunit], IL12RB2 [Cellinker, ICELLNET; PMID 24743305]

Subunit: IL27RA